# hsa-miR-19a-5p

Organism: Homo sapiens
Source: DIANA-TarBase

Experimentally supported targets (162):
BAG5, LONRF1, CHD9, JMJD1C, ASH1L, SLC15A2, CEP126, SLC39A9, SECISBP2L, XRCC6, PDS5A, PELI1, PHF3, ENC1, API5, CDR2, CPB1, USP48, BHLHE40, SIK2, BRK1, SLAIN2, STAT5B, MTMR12, LNX2,
RAB27B, PRRC2C, YIPF4, SEPTIN2, ARL5B, DRAXIN, AAK1, BZW1, PROSER1, YOD1, CCP110, RPS21, TMEM170A, TMEM14A, ZCCHC14, COX6B1, UBE4A, OTUD1, USP10, BLOC1S2, ZNF714, FDFT1, NCOA1, RCOR1, SLC49A3,
EMC2, BCOR, ERICH1, SENP7, MKI67, HSBP1, FAM114A1, IRF4, GPD2, CD200, CERS6, LRP12, EFCAB14, PSMC3, PAFAH1B2, MED30, EIF4G2, GTF2H5, MEX3C, RO60, MYCBP, SGMS1, KIAA1586, NUP58, APOL6,
ARFGEF1, SMAD5, CHD8, LY75, NUSAP1, FOXK2, TUT4, MPP3, NBR1, STIMATE, TRIO, ZNF681, ZBTB21, BRMS1L, MED29, PSAP, ITPRIPL2, ARPC5, PKD2, TEF, NFE2L2, PICALM, MTERF3, MDM2, ARHGAP35,
COL6A2, ZFX, CCDC14, SNAP29, BAZ1B, TM9SF3, TMEM181, ZFYVE9, UBR2, SRRM1, BCLAF1, SKP1, ZNF664, PAXBP1, CEP76, SRSF4, NSD1, GTF2A2, ZNF721, NPC2, STON2, EDNRB, AGO1, INA, ZDHHC21,
DAZAP2, DMXL1, NCAPG2, ZNF675, ZNF22, DLK1, METTL18, NCOA2, TMF1, GLUL, KLHL15, SNX19, SPEN, BRD2, TMEM33, TSC22D4, UBQLN1, ADM, EIF3M, CDKN1A, BLZF1, RBM26, ACADM, AFF1, PLPP1,
MTCH1, H3-3B, ZNF780B, CNIH1, RPS6KB1, RIOK3, LRRC8B, BHLHE41, BRPF1, GALT, MSMO1, VPS13C
